MNXR179696: R_TCP7

Reaction: D-glyceraldehyde 3-phosphate (MNXM1372045) [side 1] = D-glyceraldehyde 3-phosphate (MNXM1372045) [side 2]
Mass and charge balanced. Transport between compartments.
Compounds:
- D-glyceraldehyde 3-phosphate (MNXM1372045; chebi:59776), C3H5O6P, charge -2, SMILES O=C[C@H](O)COP(=O)([O-])[O-]

The same reaction in each source database:
- ModelSEED rxn31167 (R_TCP7): Glyceraldehyde3-phosphate [inside] = Glyceraldehyde3-phosphate [outside]
- ModelSEED rxn34098 (JM_Cre_725): Glyceraldehyde3-phosphate [inside] = Glyceraldehyde3-phosphate [outside]
